Peptidoglycan biosynthesis in Cronobacter sakazakii (strain ATCC BAA-894) (Enterobacter sakazakii)

Class: Cell wall biogenesis

Member: Phospho-N-acetylmuramoyl-pentapeptide-transferase, gene mraY (ESA_03251), UniProt A7MIF2, EC 2.7.8.13
  UDP-N-acetyl-alpha-D-muramoyl-L-alanyl-gamma-D-glutamyl-meso-2,6-diaminopimeloyl-D-alanyl-D-alanine + di-trans,octa-cis-undecaprenyl phosphate = di-trans,octa-cis-undecaprenyl diphospho-N-acetyl-alpha-D-muramoyl-L-alanyl-D-glutamyl-meso-2,6-diaminopimeloyl-D-alanyl-D-alanine + UMP [RHEA:28386]
  Cofactors: Mg(2+)
  Location: Cell inner membrane; Multi-pass membrane protein
  Evidence for the pathway: by sequence model
Member: Biosynthetic peptidoglycan transglycosylase, gene mtgA (ESA_03600), UniProt A7MJD8, EC 2.4.99.28
  [GlcNAc-(1->4)-Mur2Ac(oyl-L-Ala-gamma-D-Glu-L-Lys-D-Ala-D-Ala)](n)-di-trans,octa-cis-undecaprenyl diphosphate + beta-D-GlcNAc-(1->4)-Mur2Ac(oyl-L-Ala-gamma-D-Glu-L-Lys-D-Ala-D-Ala)-di-trans,octa-cis-undecaprenyl diphosphate = [GlcNAc-(1->4)-Mur2Ac(oyl-L-Ala-gamma-D-Glu-L-Lys-D-Ala-D-Ala)](n+1)-di-trans,octa-cis-undecaprenyl diphosphate + di-trans,octa-cis-undecaprenyl diphosphate + H(+) [RHEA:23708]
  Location: Cell inner membrane; Single-pass membrane protein
  Function: Peptidoglycan polymerase that catalyzes glycan chain elongation from lipid-linked precursors.
  Evidence for the pathway: by sequence model
Member: UDP-N-acetylglucosamine 1-carboxyvinyltransferase, gene murA (ESA_03582), UniProt A7MNS2, EC 2.5.1.7
  phosphoenolpyruvate + UDP-N-acetyl-alpha-D-glucosamine = UDP-N-acetyl-3-O-(1-carboxyvinyl)-alpha-D-glucosamine + phosphate [RHEA:18681]
  Location: Cytoplasm
  Evidence for the pathway: by sequence model
Member: UDP-N-acetylmuramate--L-alanine ligase, gene murC (ESA_03247), UniProt A7MIF0, EC 6.3.2.8
  UDP-N-acetyl-alpha-D-muramate + L-alanine + ATP = UDP-N-acetyl-alpha-D-muramoyl-L-alanine + ADP + phosphate + H(+) [RHEA:23372]
  Location: Cytoplasm
  Function: Cell wall formation.
  Evidence for the pathway: by sequence model
Member: UDP-N-acetylglucosamine--N-acetylmuramyl-(pentapeptide) pyrophosphoryl-undecaprenol N-acetylglucosamine transferase, gene murG (ESA_03248), UniProt A7MIE5, EC 2.4.1.227
  di-trans,octa-cis-undecaprenyl diphospho-N-acetyl-alpha-D-muramoyl-L-alanyl-D-glutamyl-meso-2,6-diaminopimeloyl-D-alanyl-D-alanine + UDP-N-acetyl-alpha-D-glucosamine = di-trans,octa-cis-undecaprenyl diphospho-[N-acetyl-alpha-D-glucosaminyl-(1->4)]-N-acetyl-alpha-D-muramoyl-L-alanyl-D-glutamyl-meso-2,6-diaminopimeloyl-D-alanyl-D-alanine + UDP + H(+) [RHEA:31227]
  Location: Cell inner membrane; Peripheral membrane protein; Cytoplasmic side
  Function: Cell wall formation. Catalyzes the transfer of a GlcNAc subunit on undecaprenyl-pyrophosphoryl-MurNAc-pentapeptide (lipid intermediate I) to form undecaprenyl-pyrophosphoryl-MurNAc-(pentapeptide)GlcNAc (lipid intermediate II).
  Evidence for the pathway: by sequence model
